A lipid-related gene of Macaca mulatta (LIPID MAPS Proteome Database).

KEGG pathways: Other glycan degradation; Sphingolipid metabolism
GO function: exo-alpha-sialidase activity (IEA)
GO process: ganglioside catabolic process (IEA); glycoprotein catabolic process (IEA); oligosaccharide catabolic process (IEA)
GO component: lysosome (IEA); mitochondrion (IEA); organelle inner membrane (IEA)
Domains: Sialidase family; Sialidase-4; Sialidases

The entry described above is NEU4, sialidase 4 (Macaca mulatta).